Causal activity model. Organism: Mus musculus.

1. activity of Bbip1 [mutant phenotype: PMID 27687499]
   is causally upstream of or within erythrocyte homeostasis [mutant phenotype: PMID 27687499]
2. activity of Bbs4 [mutant phenotype: PMID 27687499]
   is causally upstream of or within erythrocyte homeostasis [mutant phenotype: PMID 27687499]
3. activity of Bbip1 [mutant phenotype: PMID 27687499]
   is causally upstream of or within leukocyte homeostasis [mutant phenotype: PMID 27687499]
4. activity of Bbs4 [mutant phenotype: PMID 27687499]
   is causally upstream of or within leukocyte homeostasis [mutant phenotype: PMID 27687499]
5. activity of Bbip1 [mutant phenotype: PMID 27687499]
   is causally upstream of or within myeloid cell homeostasis [mutant phenotype: PMID 27687499]
6. activity of Bbs4 [mutant phenotype: PMID 27687499]
   is causally upstream of or within myeloid cell homeostasis [mutant phenotype: PMID 27687499]
7. activity of Bbip1 [mutant phenotype: PMID 27687499]
   is causally upstream of or within lymphocyte homeostasis [mutant phenotype: PMID 27687499]
8. activity of Bbs4 [mutant phenotype: PMID 27687499]
   is causally upstream of or within lymphocyte homeostasis [mutant phenotype: PMID 27687499]
9. activity of Bbip1 [mutant phenotype: PMID 27687499]
   is causally upstream of or within Wnt signaling pathway [mutant phenotype: PMID 27687499]
10. activity of Bbs4 [mutant phenotype: PMID 27687499]
   is causally upstream of or within Wnt signaling pathway [mutant phenotype: PMID 27687499]
11. activity of Bbip1 [mutant phenotype: PMID 27687499]
   is causally upstream of or within gene expression [mutant phenotype: PMID 27687499]
12. activity of Bbs4 [mutant phenotype: PMID 27687499]
   is causally upstream of or within gene expression [mutant phenotype: PMID 27687499]

Gene products: Bbip1, Bbs4

Model: Bbip1, Bbs4 mouse PMID:33426789